# DNA-directed RNA polymerase subunit alpha (rpoA, PA4238); also called RNAP subunit alpha, RNA polymerase subunit alpha, Transcriptase subunit alpha

Organism: Pseudomonas aeruginosa PAO1
Location: Cytoplasmic
General function: Involved in DNA-directed RNA polymerase activity
Specific function: DNA-dependent RNA polymerase catalyzes the transcription of DNA into RNA using the four ribonucleoside triphosphates as substrates. This subunit plays an important role in subunit assembly since its dimerization is the first step in the sequential assembly of subunits to form the holoenzyme

## Reactions
Nucleoside triphosphate + RNA <=> Pyrophosphate
Nucleoside triphosphate + RNA(n) => Pyrophosphate + RNA(n+1)

## Metabolites
Adenosine triphosphate; Cytidine triphosphate; Guanosine triphosphate; Pyrophosphate; Uridine triphosphate

## Gene Ontology
Function: binding; catalytic activity; DNA binding; DNA-directed RNA polymerase activity; nucleic acid binding; nucleotidyltransferase activity; protein binding; protein dimerization activity; RNA polymerase activity; transferase activity; transferase activity, transferring phosphorus-containing groups
Process: biosynthetic process; cellular macromolecule biosynthetic process; macromolecule biosynthetic process; metabolic process; transcription; transcription, DNA-dependent